Pathway figure: Low Temperature Affects Fatty Acids Profiling and Key Synthesis Genes Expression Patterns in Zanthoxylum bungeanum Maxim
Paper: Low Temperature Affects Fatty Acids Profiling and Key Synthesis Genes Expression Patterns in Zanthoxylum bungeanum Maxim. Jieyun Tian, et al. Int J Mol Sci. 2022 Feb;23(4):2319. PMC8876529, F5
Possible Homo sapiens genes, matched automatically to the figure's text: CER1

Caption: Fatty acid biosynthesis pathway and main related genes. ACC, acetyl-CoA carboxylase; KAS, 3-ketoacyl-ACP synthase; SAD, stearoyl-ACP desaturase; FAD, fatty acid desaturase; FAT, fatty acyl-ACP thioesterase; FAE, fatty acid elongase complex; PAS, very-long-chain (3R)-3-hydroxyacyl-CoA dehydratase PASTICCINO 2; CER, ECERIFERUM; CYP, Cytochrome P450; UFA, unsaturated fatty acids; PUFA, polyunsaturated fatty acids; VLCFA, very long-chain fatty acids; ER, endoplasmic reticulum.
